adp-ribosylation factor
Signed pathway graph from BioCarta. Organism: Homo sapiens.

- GTP activates or gives rise to (+) ARF1; GDP
- GAP activates or gives rise to (+) coat protein/ARF1/ER cargo receptor (cy)
- GEF activates or gives rise to (+) GDP
- ARF1 is released or formed from coat protein/ARF1/ER cargo receptor (cy)
- ARF1 activates or gives rise to (+) GPLD1; ARF1; GDP
- coat protein is a complex of coat protein/ARF1/ER cargo receptor (cy)
- ER cargo receptor is released or formed from coat protein/ARF1/ER cargo receptor (cy)
- coat protein/ARF1/ER cargo receptor is a complex of GPLD1, ER cargo receptor, ARF1, coat protein
- coat protein/ARF1/ER cargo receptor activates or gives rise to (+) coat protein/ARF1/ER cargo receptor (cy)

Genes (2): ARF1, GPLD1